MNXR133721: benzamidase

Reaction: N-acetyl-L-glutamate (MNXM1370620) + H2O (WATER) = acetate (MNXM26) + L-glutamate (MNXM741173)
Mass and charge balanced.
Compounds:
- N-acetyl-L-glutamate (MNXM1370620; chebi:44337), C7H9NO5, charge -2, SMILES CC(=O)N[C@@H](CCC(=O)[O-])C(=O)[O-]
- H2O (WATER; mnx:WATER), H2O, charge 0, SMILES [H]O[H]
- acetate (MNXM26; chebi:30089), C2H3O2, charge -1, SMILES CC(=O)[O-]
- L-glutamate (MNXM741173; chebi:29985), C5H8NO4, charge -1, SMILES [NH3+][C@@H](CCC(=O)[O-])C(=O)[O-]
EC numbers: 3.5.1; 3.5.1.14 (N-acyl-aliphatic-L-amino acid amidohydrolase)

The same reaction in each source database:
- MetaCyc RXN-23865: N-acetyl-L-glutamate + H2O => L-glutamate + acetate
- SABIO-RK 8146: H2O + N-Acetyl-L-glutamate = L-Glutamate + Acetate
- ModelSEED rxn36655 (benzamidase; AMINOACYLASE-RXN.c.metaexp.ACET_ACETYL-GLU_GLT; L-amino-acid acylase; L-aminoacylase; N-acyl-L-amino-acid amidohydrolase; acylase; acylase I; alpha-N-acylaminoacid hydrolase; amido acid deacylase; aminoacylase; aminoacylase I; dehydropeptidase II; hippurase; hippuricase; histozyme; long acyl amidoacylase; short acyl amidoacylase): H2O + N-Acetyl-L-glutamate = L-Glutamate + Acetate
- VMH acglua: Water + N-acetyl-L-glutamate(2-) => L-glutamate + Acetate
